snx13 (ZFIN:ZDB-GENE-050306-12)
GO-CAM causal activity model. Organism: Danio rerio.

Annotated activities:
- snx13 acts causally upstream of or within negative regulation of cardiac muscle cell apoptotic process [mutant phenotype: PMID 25295779]
- snx13 acts causally upstream of or within negative regulation of extrinsic apoptotic signaling pathway [mutant phenotype: PMID 25295779]